Pathway: UMP biosynthesis via de novo pathway
Organism: Cupriavidus pinatubonensis (strain JMP 134 / LMG 1197) (Cupriavidus necator (strain JMP 134))

Class: Pyrimidine metabolism

Sub-pathway: (S)-dihydroorotate from bicarbonate
Step 2 of 3: Aspartate carbamoyltransferase catalytic subunit, gene pyrB (Reut_A0708), UniProt Q474U3, EC 2.1.3.2
  carbamoyl phosphate + L-aspartate = N-carbamoyl-L-aspartate + phosphate + H(+) [RHEA:20013]
  Function: Catalyzes the condensation of carbamoyl phosphate and aspartate to form carbamoyl aspartate and inorganic phosphate, the committed step in the de novo pyrimidine nucleotide biosynthesis pathway.
  Evidence for the pathway: by sequence model
Step 3 of 3: Dihydroorotase, gene pyrC (Reut_A0464), UniProt Q475T7, EC 3.5.2.3
  (S)-dihydroorotate + H2O = N-carbamoyl-L-aspartate + H(+) [RHEA:24296]
  Cofactors: Zn(2+)
  Function: Catalyzes the reversible cyclization of carbamoyl aspartate to dihydroorotate.
  Evidence for the pathway: by sequence model

Sub-pathway: orotate from (S)-dihydroorotate (quinone route)
Step 1 of 1: Dihydroorotate dehydrogenase (quinone), gene pyrD (Reut_A1317), UniProt Q472J6, EC 1.3.5.2
  (S)-dihydroorotate + a quinone = orotate + a quinol [RHEA:30187]
  Cofactors: FMN
  Location: Cell membrane; Peripheral membrane protein
  Evidence for the pathway: by sequence model
